Candidate Homo sapiens genes, from OCR of the figure and alias matching: STAT3, FAS, TRH, UCP1, MAFA, FOXO3, LDLR, CYP7A1

Caption: Overview of sites of thyroid hormone regulation of metabolism. Hypothalamic-Pituitary-Thyroid axis: thyrotropin releasing hormone (TRH) and thyroid stimulating hormone (TSH) respond primarily to circulating serum T4, converted in the hypothalamus and pituitary to T3 by the 5′-deiodinase type 2 (D2). The monocarboxylate transporter 8 (MCT8) is required for T3 transport into the pituitary and hypothalamus. A, parvalbuminergic neurons (PBN): PBN are a population of newly discovered neurons in the anterior hypothalamus that are directly linked to the regulation of cardiovascular function, including heart rate, blood pressure, and body temperature. Thyroid hormone receptor signaling is required for the normal development of PBN neurons linking thyroid hormone to cardiac and temperature regulation. B, paraventricular nucleus of the hypothlamus (VPN): leptin, produced in peripheral fat tissue, provides feedback at the VPN, stimulates signal transducer and activator of transcription (STAT)3 phosphorylation (STAT3-P*), which directly stimulates TRH expression. Leptin also stimulates TRH indirectly in the arcuate nucleus by inhibiting neuropeptide Y and agouti-related protein, stimulating proopiomelanocortin (POMC), and the POMC product α-melanocyte stimulating hormone (α-MSH) stimulates CREB in the TRH neuron (indirect pathway is not shown in ). C, ventromedial nucleus of the hypothalamus (VMH): hyperthyroidism or T3 treatment stimulates de novo fatty acid synthesis in the VMH, which inhibits AMPK phosphorylation and increases fatty acid synthase (FAS) activity. Increased hypothalamic lipid synthesis is associated with activation of the sympathetic nervous system (SNS) which stimulates brown adipose tissue (BAT). D, BAT: adrenergic signaling through the β3-adrenergic receptor (AR) stimulates UCP1 gene expression, stimulates D2 activity by deubiquitination, and promotes thermogenesis and weight loss. The metabolic signal from bile acid via the G protein-coupled membrane bile acid receptor (TGR5) has been shown in one model to stimulate D2 activity and local T3 production, which further stimulates BAT lipolysis, UCP1 expression, and thermogenesis. E, white adipose tissue (WAT): SNS signals via β1- and β2-AR stimulate WAT lipolysis. T3 stimulates local production of norepinephrine (NE), increasing lipolysis and reducing body fat. F, liver: T3 is involved in both cholesterol and fatty acid metabolism (see details in ). HOMGCR, 3-hydroxy-3-methylglutaryl-CoA reductase; ACC1, acetyl-CoA carboxylase 1; CYP7a1, cytochrome P-450 7A1; CPT-1α, carnitine palmitoyltransferase 1α; LDL-R, low-density lipoprotein receptor. G, muscle: Forkhead box O3 (FoxO3) induces D2 expression, increases local T3 in skeletal muscle, and promotes T3-target gene expression; myoD, myosin heavy chain (MHC) and sarcoplasmic reticulum Ca2+-ATPase (SERCA). Local T3 also determines the relative expression level of MHC and SERCA isoforms. Expression level of these isoforms determines muscle fiber types and initiation of repair. SERCA2a is primarily expressed in slow-twitch fibers and SERCA1 in fast-twitch fibers. T3 stimulates SERCA, which hydrolyzes ATP and increases energy expenditure. H, pancreas: T3 and TR are required for normal pancreatic development and function. In rat pancreatic β cells, expression of TR and D2 are activated during normal development. T3 treatment enhances Mafa (v-maf musculoaponeurotic fibrosarcoma oncogene homolog A) transcription factor gene expression and increases MAFA protein content, the key factor for maturation of β cells to secrete insulin in response to glucose. T3 stimulates cyclin D1 (CD1) gene expression and protein level and promotes proliferation. Increasing cyclin D1 activates the cyclin D1/cyclin-dependent kinase/retinoblastoma protein/E2F pathway.
Paper: Thyroid Hormone Regulation of Metabolism. Rashmi Mullur, et al. Physiol Rev. 2014 Apr;94(2):355-382. PMC4044302, F1
Pathway figure: Sites of thyroid hormone regulation of metabolism
